2-Octaprenyl-3-methyl-5-hydroxy-6-methoxy-1,4-benzoquinol (cpd15360) in ModelSEED biochemistry

formula C48H74O4, charge 0, mass 714.0

BiGG 2omhmbl

Formed in:
- 0.5 O2 + 2-Octaprenyl3-methyl-6-methoxy- 1,4-benzoquinol <=> 2-Octaprenyl-3-methyl-5-hydroxy-6-methoxy-1,4-benzoquinol (rxn09040)
- 3 H2O + 2 ATP + NAD + 2-Octaprenyl3-methyl-6-methoxy- 1,4-benzoquinol <=> NADH + 2 ADP + 2 Phosphate + 3 H+ + 2-Octaprenyl-3-methyl-5-hydroxy-6-methoxy-1,4-benzoquinol (rxn09041)
Consumed in:
- S-Adenosyl-L-methionine + 2-Octaprenyl-3-methyl-5-hydroxy-6-methoxy-1,4-benzoquinol <=> S-Adenosyl-homocysteine + H+ + Ubiquinol-8 (rxn08353, EC 2.1.1.64)